Reaction: H2O + Isomaltose <-> 2 alpha-D-Glucose (SABIO-RK)

Apis mellifera: alpha-glucosidase (EC 3.2.1.20), Q17058. Source: Purification and substrate specificity of honeybee, Apis mellifera L., alpha-glucosidase III (PMID 11515546).
  Isomaltose + H2O => alpha-D-Glucose; rate law Michaelis-Menten; pH 5.5, 35 °C; kcat/Km(Isomaltose) 11.9 M^-1 s^-1, concentration(Isomaltose) 0.005 to 0.02 M, Km(Isomaltose) 0.056 M, Vmax 0.001767 g/(s g, kcat 0.667 s^-1, concentration(unknown compound) 0.0036 mg/ml
Aspergillus nidulans: alpha-glucosidase (EC 3.2.1.20), agdB (Q9C1S7). Source: Novel alpha-glucosidase from Aspergillus nidulans with strong transglycosylation activity (PMID 11872475).
  Isomaltose + H2O => alpha-D-Glucose; tissue mycelium; rate law Michaelis-Menten; recombinant; pH 5.5, 45 °C; kcat 20 s^-1, kcat/Km(Isomaltose) 1.5e+04 M^-1 s^-1, Km(Isomaltose) 0.0013 M
Bacillus sp.: alpha-glucosidase (EC 3.2.1.20).
  Isomaltose + H2O => alpha-D-Glucose; rate law Michaelis-Menten; recombinant; pH 6, 55 °C; Km(Isomaltose) 0.0035 ± 0.0009 M, Vmax 0.0005667 ± 3.833e-05 katal g^-1, Vmax/Km(Isomaltose) 0.1618 katal M^-1 g^-1
  H2O + Isomaltose => alpha-D-Glucose; recombinant; pH 6, 55 °C; Km(Isomaltose) 0.0024 M, Vmax 0.000935 mol s^-1 g^-1
Bacillus sp.: alpha-glucosidase (EC 3.2.1.20). Source: Altering substrate specificity of Bacillus sp. SAM1606 alpha-Glucosidase by comparative site-specific mutagenesis (PMID 8999834).
  H2O + Isomaltose => alpha-D-Glucose
  Isomaltose + H2O => alpha-D-Glucose
  values for mutant Met76Asn/Arg81Ser/Ala116Val/Thr342Asn, pH 6.0, 55.0 °C: Km(Isomaltose) 0.0099 M
  values for wildtype, pH 6.0, 55.0 °C: Km(Isomaltose) 0.0035 M
  values for mutant Met76Asn, pH 6.0, 55.0 °C: Km(Isomaltose) 0.004 M
  values for mutant Arg81Ser, pH 6.0, 55.0 °C: Km(Isomaltose) 0.0037 M
  values for mutant Ala116Val, pH 6.0, 55.0 °C: Km(Isomaltose) 0.0017 M
  values for mutant Gly273Pro, pH 6.0, 55.0 °C: Km(Isomaltose) 0.0058 M
  values for mutant Thr342Asn, pH 6.0, 55.0 °C: Km(Isomaltose) 0.0038 M
  values for mutant Gly273Pro/Thr342Asn, pH 6.0, 55.0 °C: Km(Isomaltose) 0.0014 M
  values for mutant Arg81Ser/Ala116Val/Gly273Pro/Thr342Asn, pH 6.0, 55.0 °C: Km(Isomaltose) 0.009 M
  values for mutant Met76Asn/Ala116Val/Gly273Pro/Thr342Asn, pH 6.0, 55.0 °C: Km(Isomaltose) 0.016 M
  values for mutant Met76Asn/Arg81Ser/Gly273Pro/Thr342Asn, pH 6.0, 55.0 °C: Km(Isomaltose) 0.0139 M
  values for mutant Met76Asn/Arg81Ser/Ala116Val/Gly273Pro, pH 6.0, 55.0 °C: Km(Isomaltose) 0.0161 M
  values for mutant Met76Asn/Arg81Ser/Ala116Val/Gly273Pro/Thr342Asn, pH 6.0, 55.0 °C: Km(Isomaltose) 0.0076 M
Paecilomyces lilacinus: alpha-glucosidase (EC 3.2.1.20). Source: Purification and characterization of a new type of alpha-glucosidase from Paecilomyces lilacinus that has transglucosylation activity to produce alpha-1,3- and alpha-1,2-linked oligosaccharides (PMID 12619670).
  H2O + Isomaltose => alpha-D-Glucose; tissue mycelium; rate law Michaelis-Menten; pH 5.5, 50 °C; Vmax 6.667e-06 M s^-1, Km(Isomaltose) 0.00086 M
Pyrococcus furiosus: alpha-glucosidase (EC 3.2.1.20). Source: Purification and characterization of an alpha-glucosidase from a hyperthermophilic archaebacterium, Pyrococcus furiosus, exhibiting a temperature optimum of 105 to 115 degrees C (PMID 2163383).
  H2O + Isomaltose => alpha-D-Glucose; rate law Michaelis-Menten; pH 5.5, 108 °C; Km(Isomaltose) 0.0082 M, Vmax 0.01585 mol s^-1 g^-1
Streptococcus mutans: glucan 1,6-alpha-glucosidase (EC 3.2.1.70), dexB (Q99040). Source: Structural elements in dextran glucosidase responsible for high specificity to long chain substrate (PMID 16503208).
  Isomaltose + H2O => alpha-D-Glucose; rate law Michaelis-Menten; recombinant; pH 6, 37 °C; concentration(Isomaltose) 0.0002 to 0.064 M, kcat 483 s^-1, concentration(unknown compound) 5.48e-10 to 6.8e-06 M, Km(Isomaltose) 0.00935 M, kcat/Km(Isomaltose) 5.17e+04 M^-1 s^-1
  H2O + Isomaltose => alpha-D-Glucose
  Isomaltose + H2O => alpha-D-Glucose
Suncus murinus: oligo-1,6-glucosidase (EC 3.2.1.10), SI (O62653). Source: Comparison of sucrase-free isomaltase with sucrase-isomaltase purified from the house musk shrew Suncus murinus (PMID 11341943).
  H2O + Isomaltose => alpha-D-Glucose; tissue intestinal mucosa; pH 6.5, 37 °C; Vmax 0.000295 mol s^-1 g^-1, concentration(Isomaltose) 0 to 0.05 M, Km(Isomaltose) 0.0136 M
  Isomaltose + H2O => alpha-D-Glucose; tissue intestinal mucosa; pH 6.5, 37 °C; Km(Isomaltose) 0.0128 M, concentration(Isomaltose) 0 to 0.05 M, Vmax 0.0001583 mol s^-1 g^-1
Thermus thermophilus: alpha-glucosidase (EC 3.2.1.20). Source: Molecular and physiological role of the trehalose-hydrolyzing alpha-glucosidase from Thermus thermophilus HB27 (PMID 18223075).
  H2O + Isomaltose => alpha-D-Glucose; activated by Ca2+; rate law Michaelis-Menten; recombinant; pH 7, 70 °C; kcat/Km(Isomaltose) 6.8e+04 ± 1.6e+04 M^-1 s^-1, kcat 361 ± 44 s^-1, Km(Isomaltose) 0.0052 ± 0.0004 M, concentration(Isomaltose) 0.00025 to 0.05 M, concentration(Ca2+) 0.02 M, Vmax 0.00595 ± 0.0007 mol s^-1 g^-1
  Isomaltose + H2O => alpha-D-Glucose; activated by Ca2+
Thermus thermophilus: alpha-glucosidase (EC 3.2.1.20), TT_C0107 (Q72LF2). Source: Molecular and physiological role of the trehalose-hydrolyzing alpha-glucosidase from Thermus thermophilus HB27 (PMID 18223075).
  Isomaltose + H2O => alpha-D-Glucose; activated by Ca2+; rate law Michaelis-Menten; recombinant; pH 7, 70 °C; concentration(Isomaltose) 0.00025 to 0.05 M, Vmax 0.004167 ± 0.00025 mol s^-1 g^-1, concentration(Ca2+) 0.02 M, kcat/Km(Isomaltose) 3.1e+04 ± 5900 M^-1 s^-1, kcat 257 ± 20 s^-1, Km(Isomaltose) 0.0087 ± 0.0018 M
  H2O + Isomaltose => alpha-D-Glucose; activated by Ca2+